EC 7.5.2.11: ABC-type D-galactose transporter

Other names: D-galactose ABC transporter; D-galactose transporting ATPase
Class: Translocases (EC 7.-.-.-) > Catalysing the translocation carbohydrates and their derivatives (EC 7.5.-.-) > Linked to the hydrolysis of a nucleoside triphosphate (EC 7.5.2.-)
Reaction catalysed:
- D-galactose(out) + ATP + H2O = D-galactose(in) + ADP + phosphate + H(+)
Rhea reactions: D-galactose(out) + ATP + H2O = D-galactose(in) + ADP + phosphate + H(+) (RHEA:60156)
Comments:
- ATP-binding cassette (ABC) type transporter, characterized by the presence of two similar ATP-binding domains/proteins and two integral membrane domains/proteins.
- A bacterial enzyme, best characterized from Escherichia coli where it interacts with a periplasmic substrate binding protein and mediates the high affinity uptake of D-galactose and methyl-beta-D-galactoside.

Swiss-Prot proteins (61 in 49 organisms):
- Agrobacterium fabrum (strain C58 / ATCC 33970) (Agrobacterium tumefaciens (strain C58)): Atu2819 (Q8UBN2), Atu3371 (Q8UAK2), Atu3818 (Q8U9B0)
- Albidiferax ferrireducens (strain ATCC BAA-621 / DSM 15236 / T118) (Rhodoferax ferrireducens): Rfer_3129 (Q21TR5)
- Burkholderia ambifaria (strain ATCC BAA-244 / DSM 16087 / CCUG 44356 / LMG 19182 / AMMD) (Burkholderia cepacia (strain AMMD)): Bamb_1228 (Q0BGD7), Bamb_1305 (Q0BG60), Bamb_4447 (Q0B775)
- Burkholderia cenocepacia (strain HI2424): Bcen2424_1425 (A0K6Q0), Bcen2424_5039 (A0B297), Bcen2424_6709 (A0KE25)
- Burkholderia lata (strain ATCC 17760 / DSM 23089 / LMG 22485 / NCIMB 9086 / R18194 / 383): Bcep18194_B0624 (Q399X3), Bcep18194_A4569 (Q39HA1)
- Burkholderia orbicola (strain AU 1054): Bcen_0943 (Q1BX03), Bcen_3328 (Q1BQ82), Bcen_6474 (Q1BGC0)
- Caldanaerobacter subterraneus subsp. tengcongensis (strain DSM 15242 / JCM 11007 / NBRC 100824 / MB4) (Thermoanaerobacter tengcongensis): TTE0763 (Q8RBQ1)
- Clostridium perfringens (strain 13 / Type A): mglA (Q8XKQ2)
- Clostridium perfringens (strain ATCC 13124 / DSM 756 / JCM 1290 / NCIMB 6125 / NCTC 8237 / Type A): mglA (Q0TQU8)
- Clostridium perfringens (strain SM101 / Type A): mglA (Q0ST95)
- Clostridium tetani (strain Massachusetts / E88): mglA (Q896Y2)
- Escherichia coli (strain K12): mglA (P0AAG8)
- Escherichia coli (strain UTI89 / UPEC): mglA (Q1R9S4)
- Escherichia coli O157:H7: mglA (Q8X5D9)
- Escherichia coli O6:H1 (strain CFT073 / ATCC 700928 / UPEC): mglA (Q8FFU7)
- Escherichia coli O6:K15:H31 (strain 536 / UPEC): mglA (Q0TFU2)
- Fusobacterium nucleatum subsp. nucleatum (strain ATCC 25586 / DSM 15643 / BCRC 10681 / CIP 101130 / JCM 8532 / KCTC 2640 / LMG 13131 / VPI 4355): mglA (Q8REE1)
- Geobacillus kaustophilus (strain HTA426): GK1894 (Q5KYQ7)
- Haemophilus influenzae (strain 86-028NP): mglA (Q4QM77)
- Haemophilus influenzae (strain ATCC 51907 / DSM 11121 / KW20 / Rd): mglA (P44884)
- Hahella chejuensis (strain KCTC 2396): HCH_01167 (Q2SMT0)
- Halalkalibacterium halodurans (strain ATCC BAA-125 / DSM 18197 / FERM 7344 / JCM 9153 / C-125) (Bacillus halodurans): BH2322 (Q9KAG5)
- Mannheimia succiniciproducens (strain KCTC 0769BP / MBEL55E): mglA (Q65UW1)
- Paraburkholderia xenovorans (strain LB400): Bxeno_C1272 (Q13FD9)
- Pasteurella multocida (strain Pm70): mglA (Q9CM08)
- Photobacterium profundum (strain SS9): mglA1 (Q6LK34), mglA2 (Q6LG59)
- Pseudomonas fluorescens (strain ATCC BAA-477 / NRRL B-23932 / Pf-5): PFL_2594 (Q4KDI2)
- Pseudomonas savastanoi pv. phaseolicola (strain 1448A / Race 6) (Pseudomonas syringae pv. phaseolicola (strain 1448A / Race 6)): PSPPH_3184 (Q48GY7)
- Pseudomonas syringae pv. syringae (strain B728a): Psyr_3264 (Q4ZRC6)
- Pseudomonas syringae pv. tomato (strain ATCC BAA-871 / DC3000): PSPTO_3489 (Q87ZE0)
- Ralstonia nicotianae (strain ATCC BAA-1114 / GMI1000) (Ralstonia solanacearum): RSc1242 (Q8Y003)
- Rhizobium etli (strain ATCC 51251 / DSM 11541 / JCM 21823 / NBRC 15573 / CFN 42): RHE_CH01212 (Q2KAW9), RHE_CH03989 (Q2K353)
- Rhizobium johnstonii (strain DSM 114642 / LMG 32736 / 3841) (Rhizobium leguminosarum bv. viciae): RL4654 (Q1MAA2)
- Rhizobium meliloti (strain 1021) (Ensifer meliloti) (Sinorhizobium meliloti): R02565 (Q92MP8), RB1420 (Q92TS8)
- Salmonella typhimurium (strain LT2 / SGSC1412 / ATCC 700720): mglA (P23924)
- Shigella boydii serotype 4 (strain Sb227): mglA (Q31YV7)
- Shigella flexneri: mglA (P0AAG9)
- Shigella flexneri serotype 5b (strain 8401): mglA (Q0T2X5)
- Shigella sonnei (strain Ss046): mglA (Q3Z057)
- Sodalis glossinidius (strain morsitans): mglA (Q2NUD6)
- Treponema denticola (strain ATCC 35405 / DSM 14222 / CIP 103919 / JCM 8153 / KCTC 15104): mglA (Q73KK2)
- Treponema pallidum (strain DSM 117211 / Nichols): mglA (Q56342)
- Vibrio cholerae serotype O1 (strain ATCC 39315 / El Tor Inaba N16961): mglA (Q9KSD1)
- Vibrio vulnificus (strain CMCP6): mglA (Q8D4H4)
- Vibrio vulnificus (strain YJ016): mglA (Q7MG07)
- Yersinia pestis: mglA (Q7CHQ3)
- Yersinia pestis bv. Antiqua (strain Antiqua): mglA (Q1C9V1)
- Yersinia pestis bv. Antiqua (strain Nepal516): mglA (Q1CGT1)
- Yersinia pseudotuberculosis serotype I (strain IP32953): mglA (Q66C83)
